Pathway figure: Signaling pathway of chemoattractant GPCRs
Paper: The Role of Chemoattractant Receptors in Shaping the Tumor Microenvironment. Jiamin Zhou, et al. Biomed Res Int. 2014;2014:751392. PMC4119707, Figure 1

Caption: The signaling pathway of chemoattractant GPCRs. Chemoattractant GPCRs activated by ligands elicit a cascade of signal transduction pathways involving G proteins, phospholipase C (PLC), phosphoinositide (PI) 3 kinases, protein kinase C (PKC), Ca2+, RAS, and MAPKs to mediate leukocyte migration and activation. Chemoattractant GPCRs also play a crucial role in tumor progression upon activation by their ligands culminating in cell chemotaxis, invasion, production of mediators promoting angiogenesis, and transactivation of EGFR.
